A KEGG ortholog group

Diseases:
- Hereditary sensory and autonomic neuropathy (H00265)
- Hereditary spastic paraplegia (H00266)

Functional classification:
- KEGG Orthology (KO) > Brite Hierarchies > Protein families: genetic information processing > Membrane trafficking
- Membrane trafficking > Autophagy > Other autophagy associated proteins > Others

The ortholog described above: tectonin beta-propeller repeat-containing protein 2
KEGG ortholog K23881
Symbol: TECPR2

Genes in model organisms:
- Homo sapiens (human): TECPR2
- Mus musculus (house mouse): Tecpr2
- Drosophila melanogaster (fruit fly): CG11141
- Rattus norvegicus (rat): Tecpr2
- Danio rerio (zebrafish): tecpr2

References:
- Oz-Levi D et al. Mutation in TECPR2 reveals a role for autophagy in hereditary spastic paraparesis. Am J Hum Genet 91:1065-72 (2012) doi:10.1016/j.ajhg.2012.09.015
